Protein complexes predicted from mass spectrometry experiments, hu.MAP 3.0, confidence level 1 of 6 (1 is the highest)
Organism: Homo sapiens
Each line gives the genes, then the name.

TARBP2, DICER1 -> Complex 01680.1
NOVA1, NOVA2 -> Complex 01681.1
MTRF1, PALB2 -> Complex 01682.1
ZBTB14, RAD1, HUS1, RAD9A -> Complex 01683.1
SWI5, PLA2G4E, SFR1 -> Complex 01684.1
HEATR5A, FEZ2 -> Complex 01685.1
DHX16, GPKOW, BUD13 -> Complex 01686.1
LGALS8, ITGA2, PTPRG, ITGA3, ITGA1, NECTIN1, HEG1 -> Complex 01687.1
MTSS1, RILPL1, MTSS2 -> Complex 01688.1
TCAP, IL36G -> Complex 01689.1
TRMO, TRMT9B -> Complex 01690.1
NUDT16, COL20A1 -> Complex 01691.1
KIR2DL4, G6PC3 -> Complex 01692.1
PTX3, ZNF654 -> Complex 01693.1
ST3GAL1, GMPPA, GOLPH3, GMPPB -> Complex 01694.1
MCM10, CEP95, CCDC77 -> Complex 01695.1
IPO13, ARFGEF2 -> Complex 01696.1
N4BP3, AFDN -> Complex 01697.1
TMEM270, LDAF1 -> Complex 01698.1
CLASP1, ARHGEF38 -> Complex 01699.1
DUSP11, HNRNPUL2 -> Complex 01700.1
A2ML1, IVL, SERPINB4 -> Complex 01701.1
INPP4A, Q9GZY0, NXF3, NXT2 -> Complex 01702.1
ATP2A1, ST6GAL1, ARFGEF3 -> Complex 01703.1
MCOLN3, ACY3, KCNQ5, DAGLA -> Complex 01704.1
SCARA5, TXNIP -> Complex 01705.1
PHB1, PHB2 -> Complex 01706.1
MFSD11, PPM1F, DNAJA3, KLK15 -> Complex 01707.1
NUP54, NUP58 -> Complex 01708.1
TANC1, ABCF3, UTP6 -> Complex 01709.1
PRKCG, PRKCB, PRKCA, CCR3 -> Complex 01710.1
FCHO1, P3H1, FAM163A, TOR4A -> Complex 01711.1
ASPDH, ACSL6 -> Complex 01712.1
CFHR2, CFHR1 -> Complex 01713.1
ZMPSTE24, ADCK5 -> Complex 01714.1
VEGFA, VEGFB -> Complex 01715.1
TMEM8B, WSCD1, TMEM132E, ADAMTS15, C1orf54, PARP4 -> Complex 01716.1
LGALS8, PTPRG, ITGA1, NECTIN1, CD276, KIAA0319L, HEG1, ENPP4 -> Complex 01717.1
TOM1L1, TOM1L2, TOLLIP -> Complex 01718.1
DIS3L2, RTP3 -> Complex 01719.1
